pelargonidin + UDP-alpha-D-galactose = pelargonidin 3-O-beta-D-galactoside betaine + UDP
Rhea reaction RHEA:74123

Left side:
- pelargonidin [pelargonidin(1−)]: CHEBI:144777; formula C15H9O5, charge -1; SMILES [O-]c1cc2c([O-])cc(O)cc2[o+]c1-c1ccc(O)cc1
- UDP-alpha-D-galactose [UDP-α-D-galactose(2−)]: CHEBI:66914; formula C15H22N2O17P2, charge -2; SMILES O=c1ccn([C@@H]2O[C@H](COP(=O)([O-])OP(=O)([O-])O[C@H]3O[C@H](CO)[C@H](O)[C@H](O)[C@H]3O)[C@@H](O)[C@H]2O)c(=O)[nH]1
Right side:
- pelargonidin 3-O-beta-D-galactoside betaine [pelargonidin 3-O-β-D-galactoside betaine]: CHEBI:193099; formula C21H20O10, charge 0; SMILES [O-]c1cc(O)cc2[o+]c(-c3ccc(O)cc3)c(O[C@@H]3O[C@H](CO)[C@H](O)[C@H](O)[C@H]3O)cc12
- UDP [UDP(3−)]: CHEBI:58223; formula C9H11N2O12P2, charge -3; SMILES O=c1ccn([C@@H]2O[C@H](COP(=O)([O-])OP(=O)([O-])[O-])[C@@H](O)[C@H]2O)c(=O)[nH]1
Reaction SMILES (left to right): [O-]C1=CC2=C([O-])/C=C(O)\C=C\2[O+]=C1C1=CC=C(O)C=C1.O=C1C=CN([C@@H]2O[C@H](COP(=O)([O-])OP(=O)([O-])O[C@H]3O[C@H](CO)[C@H](O)[C@H](O)[C@H]3O)[C@@H](O)[C@H]2O)C(=O)N1>>[O-]C1=C2\C=C(O[C@@H]3O[C@H](CO)[C@H](O)[C@H](O)[C@H]3O)C(C3=CC=C(O)C=C3)=[O+]\C2=C/C(O)=C\1.O=C1C=CN([C@@H]2O[C@H](COP(=O)([O-])OP(=O)([O-])[O-])[C@@H](O)[C@H]2O)C(=O)N1
Status: approved, chemically balanced.
Specific form of: an anthocyanidin + UDP-alpha-D-galactose = an anthocyanidin 3-O-beta-D-galactoside + UDP (RHEA:74115)

Enzymes curated in Swiss-Prot (2 proteins, 1 organisms):
- Rhododendron delavayi (Rhododendron) (Rhododendron arboreum subsp. delavayi): 3GT1, Anthocyanidin 3-O-galactosyltransferase 3GT1 (P0DO58; physiological direction left-to-right; experimental; PMID:35651780); 3GT6, Anthocyanidin 3-O-galactosyltransferase 3GT6 (P0DO59; physiological direction left-to-right; experimental; PMID:35651780)

Literature: PMID:35651780
